Computational analysis for identification of the extracellular matrix molecules involved in endometrial cancer progression
Computational analysis for identification of the extracellular matrix molecules involved in endometrial cancer progression. Vijesh Kumar Yadav, et al. PLoS One. 2020;15(4):e0231594. PMC7173926, F5

Typical EC related tumorigenesis- and metastasis-associated PAN-ECM genes were identified. Most of them were collage-related genes and were downregulated in tumorigenesis and upregulated in metastasis of EC. The PAN-ECM genes in volved in GP6 signaling pathway with opposite expression in tumorigenesis and metastasis of EC were colored. Green colour genes indicates an inhibition z-score of -1.414. Red colour genes indicates an activation z-score of 4.146; The color is more intensive, the absolute z-score is higher.

Automatic matches of the figure's words to Homo sapiens gene names (unchecked): COL12A1, COL10A1, COL13A1, COL19A1, COL15A1, COL23A1, COL22A1, COL28A1, COL24A1, COL27A1, COL26A1, COL25A1, COL2A1, COL4A1, CRP, ADAM10, LAT, SCHIP1, FYN, BTK, LYN, PLCG2, RHOG, PTK2, RASGRP2, NOX1, ITGB3, ITGA2B
